MNXR164806: reaction in the MetaNetX namespace

Reaction: H(+) + 2-phosphoglycolate + a [DNA]-3'-hydroxyl = a [DNA]-nucleotide-3'-phosphoglycolate + H2O
Mass and charge balanced.
Compounds:
- H(+) (MNXM1; mnx:PROTON), H, charge 1, SMILES [H+]
- 2-phosphoglycolate (MNXM2074; chebi:58033), C2H2O6P, charge -3, SMILES O=C([O-])COP(=O)([O-])[O-]
- a [DNA]-3'-hydroxyl (MNXM728568; metacycM:3-Hydroxy-Terminated-DNAs), C5H8O6P*2, charge -1, SMILES [*]OP(=O)([O-])OC[C@H]1O[C@@H]([*])C[C@@H]1O
- a [DNA]-nucleotide-3'-phosphoglycolate (MNXM744086; metacycM:a-DNA-nucleotide-3-phosphoglycolate), C7H9O11P2*2, charge -3, SMILES [*]OP(=O)([O-])OC[C@H]1O[C@@H]([*])C[C@@H]1OP(=O)([O-])OCC(=O)[O-]
- H2O (WATER; mnx:WATER), H2O, charge 0, SMILES [H]O[H]
EC numbers: 3.1.4

The same reaction in each source database:
- MetaCyc RXN-20429: a [DNA]-nucleotide-3'-phosphoglycolate + H2O => a [DNA]-3'-hydroxyl + 2-phosphoglycolate + H+
